Pathway figure: PROX1 promotes breast cancer invasion and metastasis through WNT/Beta-catenin pathway via interacting with hnRNPK
Paper: PROX1 promotes breast cancer invasion and metastasis through WNT/β-catenin pathway via interacting with hnRNPK. Lizhe Zhu, et al. Int J Biol Sci. 2022;18(5):2032-2046. PMC8935233, F8
Candidate Homo sapiens genes, from OCR of the figure and alias matching: PROX1, HNRNPK, APC, CTNNB1, WAS, ZNRF3, GSK3B
Candidate Mus musculus genes, from OCR of the figure and alias matching: Prox1, Hnrnpk, Apc, Ctnnb1, Was, Znrf3, Gsk3b

Caption: A schematic model of the role of PROX1 in breast cancer.
